biosynthesis of Lewis epitopes (H. pylori)

13 reactions in ModelSEED biochemistry, ordered through shared intermediates.

1. UDP-galactose-glycoprotein galactosyltransferase (rxn17594): UDP-galactose + CPD-8595 <=> UDP + H+ + B-D-Gal-14-B-D-NAcGln-Glglycopeptides. EC 2.4.1.38
2. CMP-N-acetylneuraminate:beta-D-galactosyl-(1->4)-N-acetyl-D-glucosaminyl-glycoprotein alpha-(2->3)-N-acetylneuraminyltransferase (rxn17635): CMP-N-acetylneuraminate + B-D-Gal-14-B-D-NAcGln-Glglycopeptides <=> CMP + alpha-N-Acetylneuraminyl-2,3-beta-D-galactosyl-1,4-N-acetyl-D- glucosaminyl-glycoprotein. EC 2.4.99.6
3. unnamed reaction (rxn47066): alpha-N-Acetylneuraminyl-2,3-beta-D-galactosyl-1,4-N-acetyl-D- glucosaminyl-glycoprotein + GDP-beta-L-fucose <=> GDP + H+ + sLex-Antigen
4. unnamed reaction (rxn40857): N-Acetyl-beta-D-glucosaminyl-glycopeptide + UDP-D-galactopyranose <=> UDP + H+ + 1,3-beta-D-Galactosyl-N-acetyl-D-glucosaminyl-R. EC 2.4.1.86
5. (Lea)-dependent (alpha-3/4)-fucosyltransferase (rxn17610): 1,3-beta-D-Galactosyl-N-acetyl-D-glucosaminyl-R + GUANOSINE_DIPHOSPHATE_FUCOSE <=> GDP + H+ + 1,3-beta-D-Galactosyl-(alpha-1,4-L-fucosyl)-N-acetyl-D-glucosaminyl- R. EC 2.4.1.65
6. unnamed reaction (rxn46953): 1,3-beta-D-Galactosyl-(alpha-1,4-L-fucosyl)-N-acetyl-D-glucosaminyl- R + GDP-beta-L-fucose <=> GDP + H+ + Antigen-Leb
7. unnamed reaction (rxn41752): N-Acetyl-beta-D-glucosaminyl-glycopeptide + UDP-D-galactopyranose <=> UDP + H+ + beta-D-Galactosyl-1,4-N-acetyl-D-glucosaminyl-glycoprotein. EC 2.4.1.38
8. CMP-N-acetylneuraminate:beta-D-galactosyl-1,4-N-acetyl-D-glucosaminyl-glycoprotein alpha-2,3-N-acetylneuraminyltransferase (rxn03151): CMP-N-acetylneuraminate + beta-D-Galactosyl-1,4-N-acetyl-D-glucosaminyl-glycoprotein <=> CMP + H+ + alpha-N-Acetylneuraminyl-2,3-beta-D-galactosyl-1,4-N-acetyl-D- glucosaminyl-glycoprotein. EC 2.4.99.6
9. plasma alpha-3-fucosyltransferase (rxn19749): B-D-Gal-14-B-D-NAcGln-Glglycopeptides + GUANOSINE_DIPHOSPHATE_FUCOSE <=> GDP + H+ + CPD-8594. EC 2.4.1.152
10. unnamed reaction (rxn44114): GDP-beta-L-fucose + CPD-8594 <=> GDP + H+ + Antigen-Ley. EC 2.4.1.344
11. unnamed reaction (rxn42479): 1,3-beta-D-Galactosyl-N-acetyl-D-glucosaminyl-R + GDP-beta-L-fucose <=> GDP + H+ + 1,3-beta-D-Galactosyl-(alpha-1,4-L-fucosyl)-N-acetyl-D-glucosaminyl- R. EC 2.4.1.65
12. unnamed reaction (rxn45275): 1,3-beta-D-Galactosyl-N-acetyl-D-glucosaminyl-R + GDP-beta-L-fucose <=> GDP + H+ + Type-1-H-Antigen
13. unnamed reaction (rxn45912): beta-D-Galactosyl-1,4-N-acetyl-D-glucosaminyl-glycoprotein + GDP-beta-L-fucose <=> GDP + H+ + CPD-8594

Classes: Protein Glycosylation; Protein Modification; Glycan Biosynthesis; Macromolecule Modification; Glycan Pathways; Carbohydrate Biosynthesis